WDR90
Organism: Homo sapiens
Identifier: Q96KV7
Protein name: WD repeat-containing protein 90

Regulation collected from pathway and interaction resources:
MYC (Myc proto-oncogene protein) regulates transcription of WDR90 [HTRIdb; PMID 18414489]

Intercellular roles and location: intracellular, transmembrane